Possible Homo sapiens genes, matched automatically to the figure's text: CASR, BAX, NLRP3, GSDMD, HMGB1, ITCH, BMP2

Caption: CaSR-mediated cellular behaviors in CVDs. CaSR-mediated cellular behaviors in CVDs. This figure highlights the complex interplay between CaSR activation and various cellular pathways that contribute to CVDs. Understanding these mechanisms is crucial for developing targeted therapies to prevent or treat cardiovascular pathologies associated with CaSR dysregulation
Paper: Research progress on cellular behavior of CaSR in cardiovascular diseases. Xinyu Liu, et al. Front Immunol. 2025;16(NA). PMC12588855, F5
Pathway figure: CaSR-mediated cellular behaviors in CVDs
